MNXR207165: reaction in the MetaNetX namespace

Reaction: linoleoyl-CoA [side 1] = linoleoyl-CoA [side 2]
Mass and charge balanced. Transport between compartments.
Compounds:
- linoleoyl-CoA (named as in the source reaction)

The same reaction in each source database:
- VMH r1318: linoleic coenzyme A [cytosol] => linoleic coenzyme A [endoplasmic reticulum]
